Organism: Homo sapiens
Source: Phospho.ELM

Substrates and sites (1):
- TCAP (titin-cap): S157

Kinase or kinase group: Titin kinase
